galactitol PTS system EIIB component
KEGG ortholog K02774
Symbol: gatB, sgcB
EC: 2.7.1.200

Reactions catalysed:
- Galactitol + Protein N(pi)-phospho-L-histidine <=> Galactitol 1-phosphate + Protein histidine (R05570)

Pathways:
- Galactose metabolism (map00052)
- Metabolic pathways (map01100)
- Phosphotransferase system (PTS) (map02060)

Functional classification:
- KEGG Orthology (KO) > Brite Hierarchies > Protein families: signaling and cellular processes > Transporters
- Enzymes > 2. Transferases > 2.7  Transferring phosphorus-containing groups > 2.7.1  Phosphotransferases with an alcohol group as acceptor > 2.7.1.200  protein-Npi-phosphohistidine---galactitol phosphotransferase
- Transporters > Phosphotransferase system (PTS) > Enzyme II > Galactitol-specific II component

Genes in model organisms:
- Escherichia coli K-12 MG1655: gatB, sgcB

Cross-references:
- GO: 0008982 0090584
- TC: 4.A.5.1

References:
- Nobelmann B and Lengeler JW. Molecular analysis of the gat genes from Escherichia coli and of their roles in galactitol transport and metabolism. J Bacteriol 178:6790-5 (1996) PMID:8955298
